# Ribose-5-phosphate isomerase A (gene RPIA, UniProt Q1JHB8, HMDBP14154); also called Phosphoriboisomerase A, PRI

Organism: Streptococcus pyogenes MGAS10270
EC: 5.3.1.6
Specific function: Catalyzes the reversible conversion of ribose-5-phosphate to ribulose 5-phosphate.
Domains: Rib_5-P_isom_A (PF06026)

## Associated metabolites
ribose-5-phosphate

## Pathways
Biosynthesis of amino acids (map01230); Biosynthesis of secondary metabolites (map01110); Carbon metabolism (map01200); Microbial metabolism in diverse environments (map01120); Pentose phosphate pathway (map00030)

## Gene Ontology
Biological process: pentose-phosphate shunt, non-oxidative branch
Molecular function: ribose-5-phosphate isomerase activity

## References
PMID 16636287